SynGO synapse annotation of Apba1
GO-CAM causal activity model. Organism: Mus musculus.
Rationale: Mint1 regulates inhibitory transmission and Fig. 7 shows that Mint1 KO mice exhibit paired-pulse depression of IPSCs. This supports an impairment in the regulation of GABA release and release probability. Single KO of Mint1 does not impair excitatory transmission as shown in Fig. 5 but the additionally referenced annotation demonstrates that Mint1 acts redundantly with Mint2 to control presynaptic release at excitatory synapses.. Experimental description: Mint1 KO mice were studied.
Gene products: Apba1

Annotated activities:
1. activity of Apba1 [PMID 12547917]
   part of: presynaptic modulation of chemical synaptic transmission (occurs in Schaffer collateral - CA1 synapse) [PMID 12547917]